Drain reactions (Amino acids) in an organism that the file does not name
Subsystem of OptFlux repository model iWV1314, a genome-scale metabolic model of an organism that the file does not name. It holds 20 reactions.

Boundary reactions, cytosol, leaves the system: L-valine_C5H11NO2; L-threonine_C4H9NO3; L-serine_C3H7NO3; L-tyrosine_C9H11NO3; L-tryptophan_C11H12N2O2; L-methionine_C5H11NO2S; L-proline_C5H9NO2; L-phenylalanine_C9H11NO2; L-lysine_C6H14N2O2; L-leucine_C6H13NO2; L-isoleucine_C6H13NO2; L-histidine_C6H9N3O2; glycine_C2H5NO2; L-glutamine_C5H10N2O3; L-glutamate_C5H9NO4; L-cysteine_C3H7NO2S; L-aspartate_C4H7NO4; L-asparagine_C4H8N2O3; L-alanine_C3H7NO2; L-arginine_C6H14N4O2.